Organism: Homo sapiens
Source: CORUM
Purification: anti tag coimmunoprecipitation
Reference: PMID 17409098

Subunits (3):
- CCNE1 (cyclin E1): G1/S-specific cyclin-E1
- CDK2 (cyclin dependent kinase 2): Cyclin-dependent kinase 2
- CDKN1B (cyclin dependent kinase inhibitor 1B): Cyclin-dependent kinase inhibitor 1B

Complex: p27-cyclinE-CDK2 complex
p27, an important cell cycle regulator, blocks the G1/S transition in cells by binding and inhibiting Cdk2/cyclin A and Cdk2/cyclin E complexes. Ubiquitination and subsequent degradation play a critical role in regulating the levels of p27 during cell cycle progression.
Functions: G1/S transition of mitotic cell cycle; nucleus
Disease: Overexpression of p27 in certain cancer cells prevents DNA replication and tumor formation in nude mice, whereas the loss of p27 has been reported in many human cancers and predicts a poor prognosis in breast, prostate, colon, gastric, lung, and esophageal cancers.
